Organism: Candida albicans (Yeast)

Sub-pathway: D-glyceraldehyde 3-phosphate and glycerone phosphate from D-glucose
Step 3 of 4: ATP-dependent 6-phosphofructokinase subunit alpha, gene PFK1, UniProt O94201, EC 2.7.1.11
  beta-D-fructose 6-phosphate + ATP = beta-D-fructose 1,6-bisphosphate + ADP + H(+) [RHEA:16109]
  Cofactors: Mg(2+)
  Regulation: Allosterically activated by ADP, AMP, or fructose 2,6-bisphosphate, and allosterically inhibited by ATP or citrate.
  Location: Cytoplasm
  Evidence for the pathway: by sequence model
Step 3 of 4: ATP-dependent 6-phosphofructokinase subunit beta, gene PFK2, UniProt O94200, EC 2.7.1.11
  beta-D-fructose 6-phosphate + ATP = beta-D-fructose 1,6-bisphosphate + ADP + H(+) [RHEA:16109]
  Cofactors: Mg(2+)
  Regulation: Allosterically activated by ADP, AMP, or fructose 2,6-bisphosphate, and allosterically inhibited by ATP or citrate.
  Location: Cytoplasm
  Function: Catalyzes the phosphorylation of D-fructose 6-phosphate to fructose 1,6-bisphosphate by ATP, the first committing step of glycolysis.
  Evidence for the pathway: by sequence model

Pathway: glycolysis (carbohydrate degradation) in Candida albicans (Yeast).
